Gluconeogenesis in Clostridium botulinum (strain Alaska E43 / Type E3)

Class: Carbohydrate biosynthesis

Member: Fructose-1,6-bisphosphatase class 3, gene fbp (CLH_2300), UniProt B2V5F2, EC 3.1.3.11
  beta-D-fructose 1,6-bisphosphate + H2O = beta-D-fructose 6-phosphate + phosphate [RHEA:11064]
  Cofactors: Mn(2+)
  Evidence for the pathway: by sequence model
Member: Glucose-6-phosphate isomerase, gene pgi (CLH_0389), UniProt B2UZ17, EC 5.3.1.9
  alpha-D-glucose 6-phosphate = beta-D-fructose 6-phosphate [RHEA:11816]
  Location: Cytoplasm
  Evidence for the pathway: by sequence model
Member: Triosephosphate isomerase, gene tpiA (CLH_2812), UniProt B2UY22, EC 5.3.1.1
  D-glyceraldehyde 3-phosphate = dihydroxyacetone phosphate [RHEA:18585]
  Location: Cytoplasm
  Function: Involved in the gluconeogenesis. Catalyzes stereospecifically the conversion of dihydroxyacetone phosphate (DHAP) to D-glyceraldehyde-3-phosphate (G3P).
  Evidence for the pathway: by sequence model
